Possible Homo sapiens genes, matched automatically to the figure's text: CCL2, EGR1, SMAD3, RXRA
Possible Mus musculus genes, matched automatically to the figure's text: Ccl2, Egr1, Smad3, Rxra

Caption: Schematic illustration of potential EGR1 and RXRA participation in TGF-β-CCL2 positive regulatory loop.
Paper: EGR1 and RXRA transcription factors link TGF-β pathway and CCL2 expression in triple negative breast cancer cells. Alisa M. Gorbacheva, et al. Sci Rep. 2021;11:14120. PMC8266896, F7
Pathway figure: EGR1 and RXRA transcription factors link TGFB pathway and CCL2 expression in triple negative breast cancer cells
